Organism: Saccharomyces cerevisiae S288C
Source: Saccharomyces Genome Database

Repressed targets (1):
- ENA1 (YDR040C), Na(+)/Li(+)-exporting P-type ATPase ENA1

Regulator: MIG2
Regulator gene: YGL209W, Mig2p
